ST3GAL1 (HGNC:10862)
GO-CAM causal activity model. Organism: Homo sapiens.

Other statements:
- ST3GAL1 (located in Golgi apparatus) [PMID 25605727]

Gene products: ST3GAL1